EC 1.1.1.213: 3alpha-hydroxysteroid 3-dehydrogenase (Re-specific) (BRENDA) (part 4 of 4)
Reaction: a 3alpha-hydroxysteroid + NAD(P)+ = a 3-oxosteroid + NAD(P)H + H+

Heinrich, D.M.; Flanagan, J.U.; Jamieson, S.M.; Silva, S.; Rigoreau, L.J.; Trivier, E.; Raynham, T.; Turnbull, A.P.; Denny, W.A. Synthesis and structure-activity relationships for 1-(4-(piperidin-1-ylsulfonyl)phenyl)pyrrolidin-2-ones as novel non-carboxylate inhibitors of the aldo-keto reductase enzyme AKR1C3 (2013), Eur. J. Med. Chem., 62, 738-744.
Organisms: Homo sapiens
Protein: AKR1C3 (P42330)
Inhibitors (-): 1-(4-[[(2R)-2-methylpiperidin-1-yl]sulfonyl]phenyl)-1,3-dihydro-2H-pyrrol-2-one IC50 value in HCT-116 cells engineered to over-express AKR1C3 is 11 nM; 1-(4-[[(2R,6S)-2,6-dimethylpiperidin-1-yl]sulfonyl]phenyl)pyrrolidin-2-one IC50 value in HCT-116 cells engineered to over-express AKR1C3 is 22 nM; 1-[4-(3,4-dihydroisoquinolin-2(1H)-ylsulfonyl)phenyl]pyrrolidin-2-one IC50 value in HCT-116 cells engineered to over-express AKR1C3 is 24 nM
Crystal structure: in complex with inhibitor 1-(4-[[(2R)-2-methylpiperidin-1-yl]sulfonyl]phenyl)-1,3-dihydro-2H-pyrrol-2-one. The 2-pyrrolidinone does not interact directly with residues in the oxyanion hole
Names used: AKR1C3
IC50 (mM): 0.000052 pH not specified in the publication, temperature not specified in the publication Homo sapiens 1-[4-(3,4-dihydroisoquinolin-2(1H)-ylsulfonyl)phenyl]pyrrolidin-2-one 0.000056 pH not specified in the publication, temperature not specified in the publication Homo sapiens 1-(4-[[(2R,6S)-2,6-dimethylpiperidin-1-yl]sulfonyl]phenyl)pyrrolidin-2-one 0.000094 pH not specified in the publication, temperature not specified in the publication Homo sapiens 1-(4-[[(2R)-2-methylpiperidin-1-yl]sulfonyl]phenyl)-1,3-dihydro-2H-pyrrol-2-one

Gazvoda, M.; Beranic, N.; Turk, S.; Burja, B.; Kocevar, M.; Rizner, T.L.; Gobec, S.; Polanc, S. 2,3-diarylpropenoic acids as selective non-steroidal inhibitors of type-5 17?-hydroxysteroid dehydrogenase (AKR1C3) (2013), Eur. J. Med. Chem., 62, 89-97.
Organisms: Homo sapiens
Protein: AKR1C3 (P42330)
Inhibitors (-): (2E)-3-(4-bromophenyl)-2-[4-(methylsulfonyl)phenyl]prop-2-enoic acid 93.3% inhibition at 0.1 mM; (2E)-3-(4-ethylphenyl)-2-[4-(methylsulfonyl)phenyl]prop-2-enoic acid 89.1% inhibition at 0.1 mM; (2E)-3-(4-methylphenyl)-2-[4-(methylsulfonyl)phenyl]prop-2-enoic acid 92.7% inhibition at 0.1 mM; (2E)-3-[4-(methylsulfanyl)phenyl]-2-[4-(methylsulfonyl)phenyl]prop-2-enoic acid 93.5% inhibition at 0.1 mM
Crystal structure: docking of inhibitors (2E)-3-(4-methylphenyl)-2-[4-(methylsulfonyl)phenyl]prop-2-enoic acid, (2E)-3-(4-ethylphenyl)-2-[4-(methylsulfonyl)phenyl]prop-2-enoic acid, (2E)-3-(4-bromophenyl)-2-[4-(methylsulfonyl)phenyl]prop-2-enoic acid and (2E)-3-[4-(methylsulfanyl)phenyl]-2-[4-(methylsulfonyl)phenyl]prop-2-enoic acid to crystal structure. Compounds occupy a similar position of the active site as the co-crystallized indomethacin, with the Aryl1 overlapping with the p-chlorobenzoyl moiety of the indomethacin and the Aryl2 overlapping with an indole part of the indomethacin
IC50 (mM): 0.0058 pH not specified in the publication, temperature not specified in the publication Homo sapiens (2E)-3-[4-(methylsulfanyl)phenyl]-2-[4-(methylsulfonyl)phenyl]prop-2-enoic acid 0.0134 pH not specified in the publication, temperature not specified in the publication Homo sapiens (2E)-3-(4-methylphenyl)-2-[4-(methylsulfonyl)phenyl]prop-2-enoic acid 0.0136 pH not specified in the publication, temperature not specified in the publication Homo sapiens (2E)-3-(4-ethylphenyl)-2-[4-(methylsulfonyl)phenyl]prop-2-enoic acid 0.0136 pH not specified in the publication, temperature not specified in the publication Homo sapiens (2E)-3-(4-bromophenyl)-2-[4-(methylsulfonyl)phenyl]prop-2-enoic acid

Zakharov, V.; Lin, H.K.; Azzarello, J.; McMeekin, S.; Moore, K.N.; Penning, T.M.; Fung, K.M. Suppressed expression of type 2 3alpha/type 5 17beta-hydroxysteroid dehydrogenase (AKR1C3) in endometrial hyperplasia and carcinoma (2010), Int. J. Clin. Exp. Pathol., 3, 608-617.
Organisms: Homo sapiens
Protein: AKR1C3 (P42330)
Expression: down-regulated (the expression of isoform AKR1C3 is reduced in both hyperplastic and carcinomatous endometrial epithelium)
Source tissue: endometrial cancer cell line (uniform, diffuse, and strong expression of isoform AKR1C3 in normal endometrial epithelium but not in endometrial stromal cells. The expression of AKR1C3 is reduced in both hyperplastic and carcinomatous endometrial epithelium); endometrial gland (uniform, diffuse, and strong expression of isoform AKR1C3 in normal endometrial epithelium but not in endometrial stromal cells. The expression of AKR1C3 is reduced in both hyperplastic and carcinomatous endometrial epithelium)
Application: medicine (uniform, diffuse, and strong expression of isoform AKR1C3 in normal endometrial epithelium but not in endometrial stromal cells. The expression of AKR1C3 is reduced in both hyperplastic and carcinomatous endometrial epithelium)

Miller, V.L.; Lin, H.K.; Murugan, P.; Fan, M.; Penning, T.M.; Brame, L.S.; Yang, Q.; Fung, K.M. Aldo-keto reductase family 1 member C3 (AKR1C3) is expressed in adenocarcinoma and squamous cell carcinoma but not small cell carcinoma (2012), Int. J. Clin. Exp. Pathol., 5, 278-289.
Organisms: Homo sapiens
Source tissue: esophageal squamous cell carcinoma cell positive AKR1C3 immunoreactivity is extensively present in both adenocarcinoma and squamous cell carcinoma arising from the lung and the gastroesophageal junction; gastroesophageal adenocarcinoma cell positive AKR1C3 immunoreactivity is extensively present in both adenocarcinoma and squamous cell carcinoma arising from the lung and the gastroesophageal junction; gastrointestinal tract strong isoform AKR1C3 immunoreactivity in columnar epithelium but only weak immunoreactivity in squamous epithelium of the gastrointestinal junction; lung strong isoform AKR1C3 immunoreactivity in bronchial epithelium but not in bronchial glands or alveolar pneumocytes; lung adenocarcinoma cell positive AKR1C3 immunoreactivity is extensively present in both adenocarcinoma and squamous cell carcinoma arising from the lung and the gastroesophageal junction; lung squamous cell carcinoma cell positive AKR1C3 immunoreactivity is extensively present in both adenocarcinoma and squamous cell carcinoma arising from the lung and the gastroesophageal junction; no isoform AKR1C3 immunoreactivity in bronchial glands or alveolar pneumocytes and small cell carcinoma of the lung, only weak immunoreactivity in squamous epithelium of the gastrointestinal junction; squamous cell carcinoma cell positive AKR1C3 immunoreactivity is extensively present in both adenocarcinoma and squamous cell carcinoma arising from the lung and the gastroesophageal junction
Application: medicine positive isoform AKR1C3 immunoreactivity is extensively present in both adenocarcinoma and squamous cell carcinoma arising from the lung and the gastroesophageal junction. Isoform AKR1C3 immunoreactivity is absent in small cell carcinoma of the lung

Brozic, P.; Turk, S.; Adeniji, A.O.; Konc, J.; Janezic, D.; Penning, T.M.; Lanisnik Rizner, T.; Gobec, S. Selective inhibitors of aldo-keto reductases AKR1C1 and AKR1C3 discovered by virtual screening of a fragment library (2012), J. Med. Chem., 55, 7417-7424.
Organisms: Homo sapiens
Protein: AKR1C3 (P42330)
Substrates and products: (S)-alpha-tetralol + NADP+ -> alpha-tetralone + NADPH + H+
Inhibitors (-): 2-(2,4-dioxo-1,3-thiazolidin-5-yl)-N-(2-hydroxyphenyl)acetamide (inhibitor is about 1000times more selective for isoform AKR1C3 over AKR1C2, and selectivity is even higher when compared with AKR1C1 and AKR1C4); 3a-phenyl-2,3,3a,4-tetrahydro-1H-pyrrolo[1,2-a]benzimidazol-1-one (inhibitor shows 17fold and 30fold selectivity against isoforms AKR1C2 and AKR1C1, respectively, and much higher selectivity against AKR1C4)
Ki: 0.000107 mM for 2-(2,4-dioxo-1,3-thiazolidin-5-yl)-N-(2-hydroxyphenyl)acetamide (pH 7.0, temperature not specified in the publication); 0.00273 mM for 3a-phenyl-2,3,3a,4-tetrahydro-1H-pyrrolo[1,2-a]benzimidazol-1-one (pH 7.0, temperature not specified in the publication)
IC50: 0.000213 mM for 2-(2,4-dioxo-1,3-thiazolidin-5-yl)-N-(2-hydroxyphenyl)acetamide (pH 7.0, temperature not specified in the publication); 0.00546 mM for 3a-phenyl-2,3,3a,4-tetrahydro-1H-pyrrolo[1,2-a]benzimidazol-1-one (pH 7.0, temperature not specified in the publication)
Crystal structure: 10 ns molecular dynamics simulations of inhibitor bound to isofrom AKR1C3. Binding could induce conformational changes to both inhibitor and enzyme. The compound presumably assumes a stable, energetically favored, planar conformation, with an estimated free energy of binding of -5 kcal/mol

Byrns, M.C.; Mindnich, R.; Duan, L.; Penning, T.M. Overexpression of aldo-keto reductase 1C3 (AKR1C3) in LNCaP cells diverts androgen metabolism towards testosterone resulting in resistance to the 5alpha-reductase inhibitor finasteride (2012), J. Steroid Biochem. Mol. Biol., 130, 7-15.
Organisms: Homo sapiens
Protein: AKR1C3 (P42330)
Function: physiological function in LNCaP and LNCaP-AKR1C3 cells overexpressing isoform AKR1C3, metabolism proceeds via 5alpha-reduction to form 5alpha-androstane-3,17-dione and then (epi)androsterone-3-glucuronide. LNCaP-AKR1C3 cells make significantly higher amounts of testosterone-17beta-glucuronide. When 5alpha-reductase is inhibited by finasteride, the production of testosterone-17beta-glucuronide is further elevated in LNCaP-AKR1C3 cells. When AKR1C3 activity is inhibited with indomethacin the production of testosterone-17beta-glucuronide is significantly decreased. 4-Androstene-3,17-dione treatment stimulates cell proliferation in both cell lines. LNCaP-AKR1C3 cells are resistant to the growth inhibitory properties of finasteride, consistent with the diversion of 4-androstene-3,17-dione metabolism from 5alpha-reduced androgens to increased formation of testosterone
Source tissue: LNCaP cell; prostate

Milivojevic, V.; Feinn, R.; Kranzler, H.R.; Covault, J. Variation in AKR1C3, which encodes the neuroactive steroid synthetic enzyme 3alpha-HSD type 2 (17beta-HSD type 5), moderates the subjective effects of alcohol (2014), Psychopharmacology, 231, 3597-3608.
Organisms: Homo sapiens
Protein: AKR1C3 (P42330)
Function: malfunction (comparison of a common non-synonymous polymorphism, AKR1C3-2 in the gene encoding the enzyme 3alpha-HSD2/17beta-HSD5 and a synonymous SNP, rs248793, in SRD5A1, which encodes 5alpha-reductase: for caucasian males, carriers of the alcohol dependence-protective AK1C3-2 G-allele have higher levels of 5alpha-androstane-3alpha1beta-diol relative to the precursor 3alpha,5alpha-androsterone than C-allele homozygotes. AKR1C3-2 G-allele carriers exhibit greater increases in heart rate and stimulant and sedative effects of alcohol than C-allele homozygotes); physiological function (the enzyme 3alpha-hydroxysteroid dehydrogenase is involved in neuroactive steroid biosynthesis. Genetic variation in a region of chromosome 10 containing the genes AKR1C1, AKR1C3 and AKR1C4, which encode 3 isoforms of 3alpha-HSD, is associated with variation in subjective alcohol response. Enzyme mutant variant H5Q is associated with reduced risk of both alcohol dependence and bladder cancer, moderates the stimulant or sedative effects of alcohol)
Variants: H5Q (a naturally occuring non-synonymous single nucleotide polymorphism (SNP), rs12529 C>G or AKR1C3-2 in exon 1 of AKR1C3)
Cloning: genetic variation in a region of chromosome 10 containing the genes AKR1C1, AKR1C3 and AKR1C4, which encode 3 isoforms of 3alpha-HSD
Names used: 17beta-HSD type 5; 3alpha-HSD; 3alpha-HSD type 2; 3alpha-hydroxysteroid dehydrogenase; AKR1C3

Mythen, S.; Devendran, S.; Méndez-García, C.; Cann, I.; Ridlon, J. Targeted synthesis and characterization of a gene cluster encoding NAD(P)H-dependent 3alpha-, 3beta-, and 12alpha-hydroxysteroid dehydrogenases from Eggerthella CAG 298, a gut metagenomic sequence (2018), Appl. Environ. Microbiol., 84, e02475-17 .
Organisms: Eggerthella sp. CAG:298
Protein: R7B6R4
Substrates and products: 3-oxo-cholic acid + NAD(P)H + H+ <=> cholic acid + NAD(P)+ (84.5% of the activity compared to the substrate 3-oxodeoxycholic acid); 3-oxo-deoxycholic acid + NAD(P)H + H+ <=> deoxycholic acid + NAD(P)+; chenodeoxycholic acid + NAD(P)+ <=> 3-oxo-chenodeoxycholic acid + NAD(P)H + H+ (19.8% of the activity compared to the substrate 3-oxodeoxycholic acid); cholic acid + NAD(P)+ <=> 3-oxo-cholic acid + NAD(P)H + H+ (65.5% of the activity compared to the substrate 3-oxodeoxycholic acid); deoxycholic acid + NAD(P)+ <=> 3-oxo-deoxycholic acid + NAD(P)H + H+ (71.7% of the activity compared to the substrate 3-oxodeoxycholic acid); glycochenodeoxycholic acid + NAD(P)+ <=> ? + NAD(P)H + H+ (50.7% of the activity compared to the substrate 3-oxodeoxycholic acid); glycocholic acid + NAD(P)+ <=> ? + NAD(P)H + H+ (61.2% of the activity compared to the substrate 3-oxodeoxycholic acid); glycodeoxycholic acid + NAD(P)+ <=> ? + NAD(P)H + H+ (57.8% of the activity compared to the substrate 3-oxodeoxycholic acid); no activity with isodeoxycholic acid; taurochenodeoxycholic acid + NAD(P)+ <=> ? + NAD(P)H + H+ (53.3% of the activity compared to the substrate 3-oxodeoxycholic acid); taurocholic acid + NAD(P)+ <=> ? + NAD(P)H + H+ (63.9% of the activity compared to the substrate 3-oxodeoxycholic acid); taurodeoxychloic acid + NAD(P)+ <=> ? + NAD(P)H + H+ (59.2% of the activity compared to the substrate 3-oxodeoxycholic acid)
Cofactors: NADP+; NADPH
KM: 0.155 mM for deoxycholic acid (coenzyme: NADP+, pH 10, temperature not specified in the publication); 0.179 mM for 3-oxo-deoxycholic acid (coenzyme: NADPH, pH 7.0, temperature not specified in the publication)
kcat: 54.5 s-1 for 3-oxo-deoxycholic acid (coenzyme: NADPH, pH 7.0, temperature not specified in the publication); 55.9 s-1 for deoxycholic acid (coenzyme: NADP+, pH 10, temperature not specified in the publication)
kcat/KM: 0.015 mM-1 s-1 for 3-oxodeoxycholic acid (coenzyme: NADPH, pH 6.5, temperature not specified in the publication); 0.078 mM-1 s-1 for isodeoxycholic acid (coenzyme: NADP+, pH 9.5, temperature not specified in the publication); 71.6 mM-1 s-1 for deoxycholic acid (coenzyme: NADP+, pH 7.0, temperature not specified in the publication); 304.5 mM-1 s-1 for 3-oxo-deoxycholic acid (coenzyme: NADPH, pH 7.0, temperature not specified in the publication); 360.6 mM-1 s-1 for deoxycholic acid (coenzyme: NADP+, pH 10, temperature not specified in the publication); 581.6 mM-1 s-1 for 12-oxo-deoxycholic acid (coenzyme: NADPH, pH 7.0, temperature not specified in the publication)
Function: physiological function (enzyme in an iso-bile acid pathway)
Subunits: x * 26355, calculation from sequence
Molecular weight: 26355 Da (calculation from sequence)
pH optimum: 7 (reductive reaction); 10 (oxidative reaction)
Cloning: heterologous expression in Escherichia coli
Names used: 3alpha-HSDH; CDD59474